Pathway: lipid IV(A) biosynthesis
Organism: Vibrio atlanticus (strain LGP32) (Vibrio splendidus (strain Mel32))

Class: Glycolipid biosynthesis

Sub-pathway: lipid IV(A) from (3R)-3-hydroxytetradecanoyl-[acyl-carrier-protein] and UDP-N-acetyl-alpha-D-glucosamine
Step 1 of 6: Acyl-[acyl-carrier-protein]--UDP-N-acetylglucosamine O-acyltransferase, gene lpxA (VS_2340), UniProt B7VIQ6, EC 2.3.1.129
  a (3R)-hydroxyacyl-[ACP] + UDP-N-acetyl-alpha-D-glucosamine = a UDP-3-O-[(3R)-3-hydroxyacyl]-N-acetyl-alpha-D-glucosamine + holo-[ACP] [RHEA:67812]
  Location: Cytoplasm
  Function: Involved in the biosynthesis of lipid A, a phosphorylated glycolipid that anchors the lipopolysaccharide to the outer membrane of the cell.
  Evidence for the pathway: by sequence model
Step 2 of 6: UDP-3-O-acyl-N-acetylglucosamine deacetylase, gene lpxC (VS_0455), UniProt B7VJ08, EC 3.5.1.108
  a UDP-3-O-[(3R)-3-hydroxyacyl]-N-acetyl-alpha-D-glucosamine + H2O = a UDP-3-O-[(3R)-3-hydroxyacyl]-alpha-D-glucosamine + acetate [RHEA:67816]
  Cofactors: Zn(2+)
  Function: Catalyzes the hydrolysis of UDP-3-O-myristoyl-N-acetylglucosamine to form UDP-3-O-myristoylglucosamine and acetate, the committed step in lipid A biosynthesis.
  Evidence for the pathway: by sequence model
Step 4 of 6: UDP-2,3-diacylglucosamine hydrolase, gene lpxH (VS_2016), UniProt B7VGZ3, EC 3.6.1.54
  UDP-2-N,3-O-bis[(3R)-3-hydroxytetradecanoyl]-alpha-D-glucosamine + H2O = 2-N,3-O-bis[(3R)-3-hydroxytetradecanoyl]-alpha-D-glucosaminyl 1-phosphate + UMP + 2 H(+) [RHEA:25213]
  Cofactors: Mn(2+)
  Location: Cell inner membrane; Peripheral membrane protein; Cytoplasmic side
  Function: Hydrolyzes the pyrophosphate bond of UDP-2,3-diacylglucosamine to yield 2,3-diacylglucosamine 1-phosphate (lipid X) and UMP by catalyzing the attack of water at the alpha-P atom. Involved in the biosynthesis of lipid A, a phosphorylated glycolipid that anchors the lipopolysaccharide to the outer membrane of the cell.
  Evidence for the pathway: by sequence model
Step 6 of 6: Tetraacyldisaccharide 4'-kinase, gene lpxK (VS_2061), UniProt B7VH37, EC 2.7.1.130
  a lipid A disaccharide + ATP = a lipid IVA + ADP + H(+) [RHEA:67840]
  Evidence for the pathway: by sequence model
